Curated chemical-gene interactions, Comparative Toxicogenomics Database
Organism: Ovis

The compound results in decreased expression of protein:
- FOXO1, FUNDC1, ITPR2 (PMID 36803920)

The compound results in decreased expression of mRNA:
- ITPR2, MFN1, MICU1 (PMID 36803920)

The compound results in increased expression of mRNA:
- MAP1LC3B (PMID 36803920)

Interactions in context:
- [Molybdenum co-treated with the compound] results in increased expression of ATF6 mRNA (PMID 36803920)
- [Molybdenum co-treated with the compound] results in increased expression of ATG14 mRNA (PMID 36803920)
- [Molybdenum co-treated with the compound] results in increased expression of ATG14 protein (PMID 36803920)
- [Molybdenum co-treated with the compound] results in increased expression of ATG5 mRNA (PMID 36803920)
- [Molybdenum co-treated with the compound] results in increased expression of ATG5 protein (PMID 36803920)
- [Molybdenum co-treated with the compound] results in increased expression of BECN1 mRNA (PMID 36803920)
- [Molybdenum co-treated with the compound] results in increased expression of BECN1 protein (PMID 36803920)
- [Molybdenum co-treated with the compound] results in increased expression of CALR mRNA (PMID 36803920)
- [Molybdenum co-treated with the compound] results in increased expression of EIF2AK3 mRNA (PMID 36803920)
- [Molybdenum co-treated with the compound] results in increased phosphorylation of EIF2AK3 protein (PMID 36803920)
- [Molybdenum co-treated with the compound] results in increased expression of ERN1 mRNA (PMID 36803920)
- [Molybdenum co-treated with the compound] results in decreased expression of FOXO1 protein (PMID 36803920)
- Molybdenum promotes the reaction [the compound results in decreased expression of FOXO1 protein] (PMID 36803920)
- [Molybdenum co-treated with the compound] results in decreased expression of FOXO3 mRNA (PMID 36803920)
- [Molybdenum co-treated with the compound] results in decreased expression of FOXO3 promoter (PMID 36803920)
- [Molybdenum co-treated with the compound] results in decreased expression of FUNDC1 mRNA (PMID 36803920)
- Molybdenum promotes the reaction [the compound results in decreased expression of FUNDC1 protein] (PMID 36803920)
- [Molybdenum co-treated with the compound] results in increased expression of HERPUD1 mRNA (PMID 36803920)
- [Molybdenum co-treated with the compound] results in increased expression of HSP90B1 mRNA (PMID 36803920)
- [Molybdenum co-treated with the compound] results in increased expression of HSP90B1 protein (PMID 36803920)
- [Molybdenum co-treated with the compound] results in increased expression of HSPA5 mRNA (PMID 36803920)
- [Molybdenum co-treated with the compound] results in increased expression of HSPA5 protein (PMID 36803920)
- Molybdenum promotes the reaction [the compound results in decreased expression of ITPR2 mRNA] (PMID 36803920)
- Molybdenum promotes the reaction [the compound results in decreased expression of ITPR2 protein] (PMID 36803920)
- [the compound co-treated with Molybdenum] results in decreased expression of MAP1LC3A mRNA (PMID 36803920)
- Molybdenum promotes the reaction [the compound results in increased expression of MAP1LC3B mRNA] (PMID 36803920)
- [Molybdenum co-treated with the compound] results in decreased expression of MCU mRNA (PMID 36803920)
- [Molybdenum co-treated with the compound] results in decreased expression of MFN1 protein (PMID 36803920)
- Molybdenum promotes the reaction [the compound results in decreased expression of MFN1 mRNA] (PMID 36803920)
- [Molybdenum co-treated with the compound] results in decreased expression of MFN2 mRNA (PMID 36803920)
- [Molybdenum co-treated with the compound] results in decreased expression of MFN2 protein (PMID 36803920)
- Molybdenum promotes the reaction [the compound results in decreased expression of MICU1 mRNA] (PMID 36803920)
- [Molybdenum co-treated with the compound] results in decreased expression of MICU2 mRNA (PMID 36803920)
- [Molybdenum co-treated with the compound] results in decreased expression of SIRT1 mRNA (PMID 36803920)
- [Molybdenum co-treated with the compound] results in decreased expression of SIRT1 protein (PMID 36803920)
- [Molybdenum co-treated with the compound] results in decreased expression of SIRT3 mRNA (PMID 36803920)
- [Molybdenum co-treated with the compound] results in decreased expression of SIRT3 protein (PMID 36803920)
- [Molybdenum co-treated with the compound] results in decreased expression of VDAC1 mRNA (PMID 36803920)
- [Molybdenum co-treated with the compound] results in decreased expression of VDAC1 protein (PMID 36803920)

Effects on cell and tissue processes:
- [the compound co-treated with Molybdenum] affects mitochondria-associated endoplasmic reticulum membrane, in Heart (PMID 36803920)
- [Molybdenum co-treated with the compound] results in increased negative regulation of ATP biosynthetic process, in Heart (PMID 36803920)
- [the compound co-treated with Molybdenum] results in increased positive regulation of autophagy, in Heart (PMID 36803920)

Compound: Cadmium (MeSH D002104)
